MET13 (SGD:S000003093)
Organism: Saccharomyces cerevisiae S288C
Type: Gene Ontology causal activity model

Annotated activities:
- MET13 has methylenetetrahydrofolate reductase [NAD(P)H] activity [PMID 10600168]
- MET13 acts in L-methionine biosynthetic process [PMID 10029993]
Other statements:
- MET13 (located in mitochondrion) [PMID 16823961]